# Complex II

Organism: Mus musculus
Source: MitoCarta3.0 (Rath et al. 2021, PMID:33174596)

CII subunits (4):
Sdhc, Sdhd, Sdha, Sdhb

CII assembly factors (4):
- Sdhaf1 (succinate dehydrogenase complex assembly factor 1)
- Sdhaf4 (succinate dehydrogenase complex assembly factor 4)
- Sdhaf2 (succinate dehydrogenase complex assembly factor 2)
- Sdhaf3 (succinate dehydrogenase complex assembly factor 3)

Parent terms: is a OXPHOS
Child terms with annotated genes: CII subunits (4); CII assembly factors (4)
